Biosynthesis of atolypene A, atolypene B in Amycolatopsis tolypomycina

Organism: Amycolatopsis tolypomycina (NCBI taxon 208445)
Biosynthetic class: terpene
Locus: NZ_FNSO01000004.1, positions 5921897-5943258
Annotation: completeness unknown, quality questionable.

Compounds
- atolypene A: bioactivity: cytotoxic at 125.0 micromolar
- atolypene B: bioactivity: cytotoxic at 125.0 micromolar

Genes, in cluster order
- BLW76_RS36785 (WP_091320338.1; 1557 aa, + strand): HAMP domain-containing protein. predicted role: regulatory
- BLW76_RS36800 (WP_208613467.1; 394 aa, - strand): cytochrome P450. predicted role: biosynthetic, additional; domains p450
- BLW76_RS36805 (WP_091316340.1; 327 aa, + strand): aminotransferase class I/II-fold pyridoxal phosphate-dependent enzyme. predicted role: biosynthetic, additional; domain order Aminotran_1_2
- BLW76_RS36810 (WP_091316341.1; 327 aa, + strand): polyprenyl synthetase family protein. predicted role: biosynthetic, additional
- BLW76_RS36815 (WP_244170484.1; 300 aa, + strand): UbiA family prenyltransferase. predicted role: biosynthetic, additional; domains ubiA
- BLW76_RS36820 (WP_091316343.1; 534 aa, + strand): prenyltransferase/squalene oxidase repeat-containing protein. predicted role: biosynthetic; domains terpene_cyclase
- BLW76_RS36825 (WP_091316344.1; 432 aa, + strand): NAD(P)/FAD-dependent oxidoreductase. predicted role: biosynthetic, additional
- BLW76_RS36830 (WP_091316346.1; 257 aa, - strand): alpha/beta fold hydrolase. predicted role: biosynthetic, additional; domains PF00561, Abhydrolase_6
- BLW76_RS36835 (WP_091316348.1; 264 aa, - strand): NAD(P)H-binding protein. predicted role: other
- BLW76_RS36840 (WP_091316350.1; 121 aa, + strand): helix-turn-helix domain-containing protein. predicted role: regulatory
- BLW76_RS36845 (WP_091316351.1; 522 aa, - strand): carbohydrate-binding protein
- BLW76_RS36850 (WP_091316353.1; 148 aa, - strand): nuclear transport factor 2 family protein
- BLW76_RS36855 (WP_091316354.1; 291 aa, - strand): TIGR03619 family F420-dependent LLM class oxidoreductase. predicted role: biosynthetic, additional; EC 1.-.-.-
- BLW76_RS36860 (WP_091316356.1; 267 aa, + strand): hypothetical protein
- BLW76_RS36865 (WP_091316358.1; 268 aa, - strand): zinc finger domain-containing protein
- BLW76_RS36870 (WP_091316360.1; 157 aa, - strand): ribose-5-phosphate isomerase. EC 5.3.1.6
- BLW76_RS36875 (WP_244170485.1; 205 aa, + strand): hypothetical protein

References: PMID 30575381, doi:10.1021/acssynbio.8b00361